Curated chemical-gene interactions, Comparative Toxicogenomics Database
Organism: Rattus norvegicus

Effects on cell and tissue processes:
- the compound inhibits the reaction [Estradiol results in increased sensory perception of pain], in Muscles (PMID 25280432)
- the compound inhibits the reaction [Raloxifene Hydrochloride results in increased sensory perception of pain], in Muscles (PMID 25280432)
- the compound inhibits the reaction [Mercuric Chloride promotes the reaction [Phenylephrine results in increased vasoconstriction]], in Aorta, Thoracic (PMID 31415774)
- the compound inhibits the reaction [Phenylephrine results in increased vasoconstriction], in Aorta, Thoracic (PMID 31415774)

Compound: G36 compound (MeSH C000603178)
